Organism: Homo sapiens

Regulation collected from pathway and interaction resources:
1. AR (Androgen receptor) regulates transcription of [this gene product] [HTRIdb; PMID 20610535]
2. HIF1A (Hypoxia-inducible factor 1-alpha) induces transcription of [this gene product] [ExTRI, NTNU.Curated; PMID 20599943]
3. Binding partners, no direction known: AGTPBP1 [HPRD, SPIKE; PMID 16713569]; ERC2 [HPRD, Lit-BM-17; PMID 12923177]; GIT1 [HINT, HPRD, Lit-BM-17; PMID 12629171, 12923177]; PLCG1 [DOMINO, InnateDB, SPIKE; PMID 17474147]

Intercellular roles and location: intracellular

Target: PPFIA4
Identifier: O75335
Protein name: Liprin-alpha-4